Curated chemical-gene interactions, Comparative Toxicogenomics Database
Organism: Homo sapiens

The compound binds to protein:
- ADORA3 (PMID 21675777)

Interactions in context:
- 4-allyl-8-ethyl-7,8-dihydro-2-(3-methoxy-1-methyl-1H-pyrazol-5-yl)-1H-imidazo(2,1-i)purin-5(4H)-one analog inhibits the reaction [the compound binds to ADORA3 protein] (PMID 21675777)

Compound: MRE 3008-F20 (MeSH C405605)
